MNXR148378: linoleoyl-CoA,ferrocytochrome b5:oxygen oxidoreductase (6,7 cis-dehydrogenating)

Reaction: (6Z,9Z,12Z)-octadecatrienoyl-CoA + 2 Ferricytochrome b5 + 2 H2O = 2 Ferrocytochrome b5 + O2 + (9Z,12Z)-octadecadienoyl-CoA
Not balanced or not checked.
Compounds:
- (6Z,9Z,12Z)-octadecatrienoyl-CoA (MNXM1104071; chebi:57363), C39H60N7O17P3S, charge -4, SMILES CCCCC/C=C\C/C=C\C/C=C\CCCCC(=O)SCCNC(=O)CCNC(=O)[C@H](O)C(C)(C)COP(=O)([O-])OP(=O)([O-])OC[C@H]1O[C@@H](N2C=NC3=C2N=CN=C3N)[C@H](O)[C@@H]1OP(=O)([O-])[O-]
- Ferricytochrome b5 (MNXM726598; keggC:C00996)
- H2O (WATER; mnx:WATER), H2O, charge 0, SMILES [H]O[H]
- Ferrocytochrome b5 (MNXM726616; keggC:C00999)
- O2 (MNXM735438; chebi:15379), O2, charge 0, SMILES O=O
- (9Z,12Z)-octadecadienoyl-CoA (MNXM735506; chebi:57383), C39H62N7O17P3S, charge -4, SMILES CCCCC/C=C\C/C=C\CCCCCCCC(=O)SCCNC(=O)CCNC(=O)[C@H](O)C(C)(C)COP(=O)([O-])OP(=O)([O-])OC[C@H]1O[C@@H](N2C=NC3=C2N=CN=C3N)[C@H](O)[C@@H]1OP(=O)([O-])[O-]
EC numbers: 1.14.19.3 (acyl-CoA 6-desaturase)

The same reaction in each source database:
- KEGG R03814 (linoleoyl-CoA,ferrocytochrome b5:oxygen oxidoreductase (6,7 cis-dehydrogenating)): Linoleoyl-CoA + 2 Ferrocytochrome b5 + Oxygen + 2 H+ <=> gamma-Linolenoyl-CoA + 2 Ferricytochrome b5 + 2 H2O
